Protein: RAB11FIP3 (RAB11 family interacting protein 3)
Species: Homo sapiens
Database: PhosphoSitePlus regulatory sites
UniProt: O75154

Modified sites with a known effect (1):
- S102 phosphorylation: GPRGQLAsPDAPGPG | function: intracellular localization | note: Phosphorylation at S102 leads to increase in number of binucleate cells and defective cytokinesis | PMID 22401586
